LIF-AS1 (Homo sapiens): relations recorded in Comparative Toxicogenomics Database
Pathway Commons computed the links between genes from records about chemicals. Many just mean that two genes share a chemical or a treatment in the cited papers.

LIF-AS1 controls expression of LIF [PMID 33656867].
LIF-AS1 is affected by hydroxyl [PMID 33656867]; ozone [PMID 33656867].